Pathway: selenocysteinyl-tRNA(Sec) biosynthesis
Organism: Sinorhizobium fredii (strain NBRC 101917 / NGR234)

Class: Aminoacyl-tRNA biosynthesis

Sub-pathway: L-seryl-tRNA(Sec) from L-serine and tRNA(Sec)
Step 1 of 1: Serine--tRNA ligase, gene serS (NGR_c13740), UniProt C3MBU2, EC 6.1.1.11
  tRNA(Ser) + L-serine + ATP = L-seryl-tRNA(Ser) + AMP + diphosphate + H(+) [RHEA:12292]
  tRNA(Sec) + L-serine + ATP = L-seryl-tRNA(Sec) + AMP + diphosphate + H(+) [RHEA:42580]
  Location: Cytoplasm
  Function: Catalyzes the attachment of serine to tRNA(Ser). Is also able to aminoacylate tRNA(Sec) with serine, to form the misacylated tRNA L-seryl-tRNA(Sec), which will be further converted into selenocysteinyl-tRNA(Sec).
  Evidence for the pathway: by sequence model
